EC 6.3.4.26: guanidine carboxylase

Class: Ligases (EC 6.-.-.-) > Forming carbon-nitrogen bonds (EC 6.3.-.-) > Other carbon--nitrogen ligases (EC 6.3.4.-)
Reaction catalysed:
- ATP + guanidine + hydrogencarbonate = ADP + phosphate + carboxyguanidine
Rhea reactions: guanidine + hydrogencarbonate + ATP = carboxyguanidin + ADP + phosphate + H(+) (RHEA:87251)
Comments:
- A biotinyl-protein.
- This bacterial enzyme is similar to EC 6.3.4.6, yet unlike the fungal enzyme it displays a strong substrate preference for guanidine over urea.
- In addition, unlike the fungal enzyme, which is bifunctional, the bacterial enzyme is monofunctional.
- The enzyme participates in a pathway for guanidine degradation to ammonia and CO2.
